Wnt/Beta-Catenin Pathway
The dual role of glycogen synthase kinase-3 beta (GSK3β) in neurodegenerative pathologies: interplay between autophagy and disease progression. Hassan H. Alhassan, et al. Front Pharmacol. 2025;16(NA). PMC12580362, F3

Wnt/β-Catenin Pathway. In the presence of Wnt signaling (activating pathway), Wnt binds to its receptor, promoting the recruitment of AXIN to phosphorylated lipoprotein receptor-related protein (LRP). This disrupts the destruction complex, stabilizes β-catenin, and enables its translocation to the nucleus, where it binds to TCF to regulate target gene expression. In the absence of Wnt signaling (inhibiting pathway), β-catenin is targeted for degradation by the destruction complex, which includes AXIN, APC, serine/threonine kinase GSK-3, CK1, and E3 ubiquitin ligase β-TrCP

Possible Homo sapiens genes, matched automatically to the figure's text: RPSA, LRP1, PTPRA, MVP, WNT1, WNT2, WNT2B, WNT3, WNT3A, WNT4, WNT6, WNT7A, WNT7B, WNT8A, WNT8B, WNT9A, WNT9B, WNT10A, WNT10B, WNT11, WNT16, WNT5A, WNT5B, FZD1, FZD10, FZD2, FZD3, FZD4, FZD5, FZD6, FZD7, FZD8, FZD9, CSNK1A1, GSK3A, GSK3B, AXIN1, AXIN2, CTNNB1, APC, PROC, HNF4A
